Curated chemical-gene interactions, Comparative Toxicogenomics Database
Organism: Rattus norvegicus

The compound binds to protein:
- Aldh2, Gstm1, Th (PMID 21238438)

The compound results in decreased activity of protein:
- Th (PMID 21514317)

Interactions in context:
- [the compound results in decreased activity of TH protein] which results in decreased chemical synthesis of Levodopa (PMID 21514317)

Effects on cell and tissue processes:
- [2,4,5,2',4',5'-hexachlorobiphenyl results in increased dopamine catabolic process] which results in increased abundance of the compound, in PC12 Cells (PMID 29233657)
- the compound results in decreased glutathione transferase activity, in Mesencephalon, Dopaminergic Neurons, Cells, Cultured (PMID 34314733)

Compound: 3,4-dihydroxyphenylacetaldehyde (MeSH C007430)
